PIAS4: pathway-derived functional interactions
Reactome functional interaction network. Organism: Homo sapiens.

- PIAS4 acts on [catalysis, same complex, shared input] BRCA1, HERC2, RNF168, TP53BP1.
- PIAS4 acts on [catalysis, shared input] RPS27A, SUMO2, UBA52, UBB, UBC.
- PIAS4 acts on [catalysis] CASP8AP2, IKBKG, MTA1, NR4A2, PARP1, PPARA, RORA, SUMO3, TOP2A, VDR, VHL.
- PIAS4 acts on and is acted on by [catalysis, same complex, shared input] UBE2I.
- PIAS4 acts on and is acted on by [catalysis, shared input] SUMO1.
- PIAS4 inhibits (-) [inhibition, same complex, shared input] SMAD4.
- PIAS4 inhibits (-) [inhibition] SMAD3.
- PIAS4 inhibits (-) and is acted on by [activation, inhibition] AR, CREBBP, EP300, IRF1, PIAS3.
- PIAS4 is acted on by [catalysis, same complex, shared input] CHEK2.
- PIAS4 is acted on by [catalysis] PPP5C, RNF4.
- PIAS4 is functionally linked, without direction, to [same complex, shared input] ABRAXAS1, ATM, BABAM1, BABAM2, BARD1, BRCC3, DCLRE1C, H2AX, H3-4, H4C1, KAT5, KDM4A, KDM4B, MDC1, MRE11, NBN, NSD2, PAXIP1, RAD50, RIF1, RNF8, STAT1, UBE2N, UBE2V2, UIMC1.
- PIAS4 is functionally linked, without direction, to [shared input] XRCC5, XRCC6.